# GPR183
Type: protein
Organism: Homo sapiens
Identifier: P32249
Protein name: G protein-coupled receptor 183

Curated causal relations that act on it:
- 7alpha,25-dihydroxycholesterol (small molecule) up-regulates the activity of GPR183 by chemical activation.
  Evidence (PMID 31160049; Homo sapiens, HEK-293A cell; Ligand-GPCR dataset): Here we systematically quantified ligand-induced interactions between 148 GPCRs and all 11 unique G alpha subunit C-termini. For each receptor, we probed chimeric G alpha subunit activation via a transforming growth factor-alpha (TGF alpha) shedding response in HEK293 cells lacking endogenous Gq/11- and G12/13- signaling.   We defined positive coupling if any member of the subfamily scored LogRAi ≥ -1 and negative coupling if all of the members scored LogRAi < -1 (Figure 3A-B). ROC analysis gives AUC = 0.78 (Figure S4A) when considering high-confidence known coupling data and suggested a threshold of LogRAi ≥ -1.0 for defining true couplings.   The score associated to this interaction has a LogRAi ≥ -1.0.